D-altritol and galactitol degradation (MetaCyc pathway; reactions matched in BKMS-react)

1. galactitol + NAD+ = keto-D-tagatose + NADH + H+
   enzyme: galactitol 2-dehydrogenase (EC 1.1.1.16)
   note: natural substrates
   ids: MetaCyc GALACTITOL-2-DEHYDROGENASE-RXN
2. D-altritol + NAD+ = keto-D-tagatose + NADH + H+
   enzyme: D-altritol 5-dehydrogenase (EC 1.1.1.407)
   note: natural substrates
   ids: MetaCyc RXN-18474
3. keto-D-tagatose + ATP = keto-D-tagatose 6-phosphate + ADP + H+
   enzyme: tagatose kinase (EC 2.7.1.101)
   note: natural substrates
   ids: MetaCyc RXN-18478
4. keto-D-tagatose 6-phosphate = keto-D-fructose 6-phosphate
   enzyme: D-tagatose 6-phosphate 4-epimerase (EC 5.1.3.40)
   note: natural substrates
   ids: MetaCyc RXN-18477
Gene names in square brackets are Swiss-Prot proteins with that EC number.